Curated chemical-gene interactions, Comparative Toxicogenomics Database
Organism: Macaca fascicularis

Interactions in context:
- INS protein inhibits the reaction [[Sodium Lactate co-treated with the compound] results in increased expression of G6PC1 mRNA] (PMID 32004540)
- Moxifloxacin promotes the reaction [[Sodium Lactate co-treated with the compound] results in increased expression of G6PC1 mRNA] (PMID 32004540)
- [Sodium Lactate co-treated with the compound] results in increased expression of G6PC1 mRNA (PMID 32004540)
- INS protein inhibits the reaction [[Sodium Lactate co-treated with the compound] results in increased expression of PEPCK1 mRNA] (PMID 32004540)
- INS protein promotes the reaction [[Sodium Lactate co-treated with the compound] results in decreased expression of PEPCK2 mRNA] (PMID 32004540)
- [INS1 protein co-treated with Sodium Lactate co-treated with the compound] results in decreased expression of PDK2 mRNA (PMID 32004540)
- INS1 protein promotes the reaction [[Sodium Lactate co-treated with the compound] results in decreased expression of PKLR mRNA] (PMID 32004540)
- Moxifloxacin promotes the reaction [[Sodium Lactate co-treated with the compound] results in increased expression of PEPCK1 mRNA] (PMID 32004540)
- [Sodium Lactate co-treated with the compound] results in increased expression of PEPCK1 mRNA (PMID 32004540)
- [Sodium Lactate co-treated with the compound] results in decreased expression of PEPCK2 mRNA (PMID 32004540)
- [Sodium Lactate co-treated with the compound] results in decreased expression of PKLR mRNA (PMID 32004540)

Effects on cell and tissue processes:
- Gatifloxacin promotes the reaction [[[Sodium Lactate co-treated with the compound] affects ATP biosynthetic process] which results in increased abundance of Adenosine Triphosphate], in Hepatocytes, Cells, Cultured (PMID 32004540)
- Moxifloxacin promotes the reaction [[[Sodium Lactate co-treated with the compound] affects ATP biosynthetic process] which results in increased abundance of Adenosine Triphosphate], in Hepatocytes, Cells, Cultured (PMID 32004540)
- [Sodium Lactate co-treated with the compound] affects ATP biosynthetic process, in Hepatocytes, Cells, Cultured (PMID 32004540)
- [[Sodium Lactate co-treated with the compound] affects ATP biosynthetic process] which results in increased abundance of Adenosine Triphosphate, in Hepatocytes, Cells, Cultured (PMID 32004540)
- Gatifloxacin inhibits the reaction [[Sodium Lactate co-treated with the compound] results in increased gluconeogenesis], in Hepatocytes, Cells, Cultured (PMID 32004540)
- Moxifloxacin inhibits the reaction [[Sodium Lactate co-treated with the compound] results in increased gluconeogenesis], in Hepatocytes, Cells, Cultured (PMID 32004540)
- [Moxifloxacin inhibits the reaction [[Sodium Lactate co-treated with the compound] results in increased gluconeogenesis]] which results in decreased abundance of Citric Acid, in Hepatocytes, Cells, Cultured (PMID 32004540)
- [Moxifloxacin inhibits the reaction [[Sodium Lactate co-treated with the compound] results in increased gluconeogenesis]] which results in decreased abundance of fructose-6-phosphate, in Hepatocytes, Cells, Cultured (PMID 32004540)
- [Moxifloxacin inhibits the reaction [[Sodium Lactate co-treated with the compound] results in increased gluconeogenesis]] which results in decreased abundance of fumaric acid, in Hepatocytes, Cells, Cultured (PMID 32004540)
- [Moxifloxacin inhibits the reaction [[Sodium Lactate co-treated with the compound] results in increased gluconeogenesis]] which results in decreased abundance of Glucose-6-Phosphate, in Hepatocytes, Cells, Cultured (PMID 32004540)
- [Moxifloxacin inhibits the reaction [[Sodium Lactate co-treated with the compound] results in increased gluconeogenesis]] which results in decreased abundance of isocitric acid, in Hepatocytes, Cells, Cultured (PMID 32004540)
- [Moxifloxacin inhibits the reaction [[Sodium Lactate co-treated with the compound] results in increased gluconeogenesis]] which results in decreased abundance of Ketoglutaric Acids, in Hepatocytes, Cells, Cultured (PMID 32004540)
- [Moxifloxacin inhibits the reaction [[Sodium Lactate co-treated with the compound] results in increased gluconeogenesis]] which results in decreased abundance of malic acid, in Hepatocytes, Cells, Cultured (PMID 32004540)
- [Moxifloxacin inhibits the reaction [[Sodium Lactate co-treated with the compound] results in increased gluconeogenesis]] which results in decreased abundance of maltotriose, in Hepatocytes, Cells, Cultured (PMID 32004540)
- [Moxifloxacin inhibits the reaction [[Sodium Lactate co-treated with the compound] results in increased gluconeogenesis]] which results in decreased abundance of ribulose 5-phosphate, in Hepatocytes, Cells, Cultured (PMID 32004540)
- [Moxifloxacin inhibits the reaction [[Sodium Lactate co-treated with the compound] results in increased gluconeogenesis]] which results in decreased abundance of Uridine Diphosphate Glucose, in Hepatocytes, Cells, Cultured (PMID 32004540)
- [Moxifloxacin inhibits the reaction [[Sodium Lactate co-treated with the compound] results in increased gluconeogenesis]] which results in increased abundance of Acetylcarnitine, in Hepatocytes, Cells, Cultured (PMID 32004540)
- [Moxifloxacin inhibits the reaction [[Sodium Lactate co-treated with the compound] results in increased gluconeogenesis]] which results in increased abundance of Acetyl Coenzyme A, in Hepatocytes, Cells, Cultured (PMID 32004540)
- [Moxifloxacin inhibits the reaction [[Sodium Lactate co-treated with the compound] results in increased gluconeogenesis]] which results in increased abundance of Cytidine Monophosphate, in Hepatocytes, Cells, Cultured (PMID 32004540)
- [Moxifloxacin inhibits the reaction [[Sodium Lactate co-treated with the compound] results in increased gluconeogenesis]] which results in increased abundance of erythrose 4-phosphate, in Hepatocytes, Cells, Cultured (PMID 32004540)
- [Moxifloxacin inhibits the reaction [[Sodium Lactate co-treated with the compound] results in increased gluconeogenesis]] which results in increased abundance of Glutathione Disulfide, in Hepatocytes, Cells, Cultured (PMID 32004540)
- [Moxifloxacin inhibits the reaction [[Sodium Lactate co-treated with the compound] results in increased gluconeogenesis]] which results in increased abundance of Guanosine Diphosphate, in Hepatocytes, Cells, Cultured (PMID 32004540)
- [Moxifloxacin inhibits the reaction [[Sodium Lactate co-treated with the compound] results in increased gluconeogenesis]] which results in increased abundance of Guanosine Monophosphate, in Hepatocytes, Cells, Cultured (PMID 32004540)
- [Moxifloxacin inhibits the reaction [[Sodium Lactate co-treated with the compound] results in increased gluconeogenesis]] which results in increased abundance of Inosine Monophosphate, in Hepatocytes, Cells, Cultured (PMID 32004540)
- [Moxifloxacin inhibits the reaction [[Sodium Lactate co-treated with the compound] results in increased gluconeogenesis]] which results in increased abundance of Uridine Diphosphate, in Hepatocytes, Cells, Cultured (PMID 32004540)
- [Sodium Lactate co-treated with the compound] results in increased gluconeogenesis, in Hepatocytes, Cells, Cultured (PMID 32004540)

Compound: Pyruvates (MeSH D011773)
